DHX33 (Homo sapiens): relations recorded in Comparative Toxicogenomics Database
Gene-to-gene relations here were derived automatically, often by joining two papers through a shared chemical. They need not mean that one gene acts on the other.

DHX33 has its expression controlled by PPARA [PMID 19710929].
DHX33 is affected by 17beta-estradiol [PMID 23019147, 31614463]; 2-palmitoylglycerol [PMID 37199045]; CGP 52608 [PMID 28238834]; Resveratrol [PMID 23557933]; afimoxifene [PMID 21233418]; aflatoxin B1 [PMID 30157460]; all-trans-retinoic acid [PMID 33167477]; alpha phellandrene [PMID 25075043]; benzo[a]pyrene diol epoxide I [PMID 19150397]; bisphenol A [PMID 31601247]; cobalt dichloride [PMID 19320972]; copper(II) sulfate [PMID 19549813]; doxorubicin [PMID 29803840]; estrogen [PMID 21233418]; fulvestrant [PMID 31601247]; lead(0) [PMID 28903495]; paracetamol [PMID 21420995, 26690555]; pirinixic acid [PMID 19710929]; ribonucleotide; sunitinib [PMID 31533062]; temozolomide [PMID 31758290]; urethane [PMID 28818685]; valproic acid [PMID 25979313].
DHX33 is in a complex with RORA.